SynGO synapse annotation of Wasf2
GO-CAM causal activity model. Organism: Mus musculus.
Rationale: Expression of dominant-negative WAVE2 proline-rich region decreases spine density and size in primary hippocampal neurons (14 DIV). 30/8/2017 Pim - No experimental reference made to actin and WAVE2 made. Is implied by the authors in results and discussion.. Experimental description: 25/9/2017 Pim - "Cultured hippocampal neurons were prepared from embryonic day 18 (E18) rat brain as described previously" - Species of dom.neg. WAVE2 not stated in the paper. Authors contacted in email dd. 25/9/2017 ([e-mail address]). Kim replied: "Dear Pim van Nierop, Thanks much for your message. I contacted the first author of the paper, Jeonghoon Choi, who is now in USA, and heard that it is highly likely to be mouse rather than rat. But he was not 100% sure, although mice and rats share 100% aa identity in this segment of the WAVE protein. If you want, we can try to find the cDNA and sequence it. I am very sorry for not being able to be more clear at this moment. Best wishes, Eunjoon" And: "Dear Pim, Thanks for your message. I guess we are more comfortable with mouse because it is much more likely to be mouse (i.e. > 90%). Best wishes, Eunjoon" - Decission: I have selected mouse.
Gene products: Wasf2

Annotated activities:
1. activity of Wasf2 [PMID 15673667]
   part of: postsynaptic actin cytoskeleton organization (occurs in hippocampal formation) [PMID 15673667]